MNXR195080: reaction in the MetaNetX namespace

Reaction: Enzyme-inhibitor complex (MNXM1099741) = Papain-like protease (MNXM1137389) + 3,4-dihydroxybenzaldehyde (MNXM2779)
Not balanced or not checked.
Compounds:
- Enzyme-inhibitor complex (MNXM1099741; sabiorkM:30233)
- Papain-like protease (MNXM1137389; sabiorkM:31925)
- 3,4-dihydroxybenzaldehyde (MNXM2779; chebi:50205), C7H6O3, charge 0, SMILES O=CC1=CC=C(O)C(O)=C1
EC numbers: 3.4.22.n14

The same reaction in each source database:
- SABIO-RK 15682: 3,4-Dihydroxybenzaldehyde + Papain-like protease = Enzyme-inhibitor complex
